Pathway: L-lysine biosynthesis via DAP pathway
Organism: Pseudoalteromonas atlantica (strain T6c / ATCC BAA-1087)

Class: Amino-acid biosynthesis

Sub-pathway: (S)-tetrahydrodipicolinate from L-aspartate
Step 3 of 4: 4-hydroxy-tetrahydrodipicolinate synthase, gene dapA (Patl_2478), UniProt Q15SZ4, EC 4.3.3.7
  L-aspartate 4-semialdehyde + pyruvate = (2S,4S)-4-hydroxy-2,3,4,5-tetrahydrodipicolinate + H2O + H(+) [RHEA:34171]
  Location: Cytoplasm
  Function: Catalyzes the condensation of (S)-aspartate-beta-semialdehyde [(S)-ASA] and pyruvate to 4-hydroxy-tetrahydrodipicolinate (HTPA).
  Evidence for the pathway: by sequence model
Step 4 of 4: 4-hydroxy-tetrahydrodipicolinate reductase, gene dapB (Patl_2216), UniProt Q15TQ4, EC 1.17.1.8
  (S)-2,3,4,5-tetrahydrodipicolinate + NAD(+) + H2O = (2S,4S)-4-hydroxy-2,3,4,5-tetrahydrodipicolinate + NADH + H(+) [RHEA:35323]
  (S)-2,3,4,5-tetrahydrodipicolinate + NADP(+) + H2O = (2S,4S)-4-hydroxy-2,3,4,5-tetrahydrodipicolinate + NADPH + H(+) [RHEA:35331]
  Location: Cytoplasm
  Function: Catalyzes the conversion of 4-hydroxy-tetrahydrodipicolinate (HTPA) to tetrahydrodipicolinate.
  Evidence for the pathway: by sequence model

Sub-pathway: LL-2,6-diaminopimelate from (S)-tetrahydrodipicolinate (succinylase route)
Step 3 of 3: Succinyl-diaminopimelate desuccinylase, gene dapE (Patl_2192), UniProt Q15TS8, EC 3.5.1.18
  N-succinyl-(2S,6S)-2,6-diaminopimelate + H2O = (2S,6S)-2,6-diaminopimelate + succinate [RHEA:22608]
  Cofactors: Zn(2+), Co(2+)
  Evidence for the pathway: by sequence model

Sub-pathway: DL-2,6-diaminopimelate from LL-2,6-diaminopimelate
Step 1 of 1: Diaminopimelate epimerase, gene dapF (Patl_4074), UniProt Q15NG5, EC 5.1.1.7
  (2S,6S)-2,6-diaminopimelate = meso-2,6-diaminopimelate [RHEA:15393]
  Location: Cytoplasm
  Function: Catalyzes the stereoinversion of LL-2,6-diaminopimelate (L,L-DAP) to meso-diaminopimelate (meso-DAP), a precursor of L-lysine and an essential component of the bacterial peptidoglycan.
  Evidence for the pathway: by sequence model
